RPS3A (Homo sapiens): relations recorded in PhosphoSitePlus

RPS3A has its phosphorylation controlled by AKT1 [PMID 23749302, 24522204, 27281782].